Clec3a
Organism: Mus musculus
Protein name: C-type lectin domain family 3 member A

Receptors in cell-cell communication lists:
1. Clec10a (C-type lectin domain family 10 member A): listed by Cain 2020, LIANA mouse consensus
2. Mgl2: listed by LIANA mouse consensus